Enzyme: mRNA(cytosine6666) deaminase
EC 3.5.4.36
Class: Hydrolases > Acting on carbon-nitrogen bonds, other than peptide bonds > In cyclic amidines
Systematic name: mRNA(cytosine6666) aminohydrolase
Also called: APOBEC-1 (catalytic component of an RNA-editing complex); APOBEC1 (catalytic subunit); apolipoprotein B mRNA-editing enzyme 1 (catalytic component of an RNA-editing complex); apoB mRNA-editing enzyme catalytic polypeptide 1 (catalytic component of an RNA-editing complex); apoB mRNA editing complex; apolipoprotein B mRNA editing enzyme; REPR

Reaction:
cytosine6666 in apolipoprotein B mRNA + H2O = uracil6666 in apolipoprotein B mRNA + NH3

Substrates:
cytosine6666 in apolipoprotein B mRNA; H2O

Products:
uracil6666 in apolipoprotein B mRNA; NH3

Comment:
The apolipoprotein B mRNA editing enzyme complex catalyses the editing of apolipoprotein B mRNA at cytidine6666 to uridine, thereby transforming the codon for glutamine-2153 to a termination codon. Editing results in translation of a truncated apolipoprotein B isoform (apoB-48) with distinct functions in lipid transport. The catalytic component (APOBEC-1) contains zinc at the active site [3].

Orthologs:
C->U-editing enzyme APOBEC1 (APOBEC1, K16932): human APOBEC1

History:
EC 3.5.4.36 created 2013

References:
Chester A et al. Optimization of apolipoprotein B mRNA editing by APOBEC1 apoenzyme and the role of its auxiliary factor, ACF. RNA 10:1399-411 (2004) PMID:15273326
Fujino T et al. C-->U editing of apolipoprotein B mRNA in marsupials: identification and characterisation of APOBEC-1 from the American opossum Monodelphus domestica. Nucleic Acids Res 27:2662-71 (1999) PMID:10373583
Barnes C and Smith HC. Apolipoprotein B mRNA editing in vitro is a zinc-dependent process. Biochem Biophys Res Commun 197:1410-4 (1993) PMID:8280158
Chester A et al. The apolipoprotein B mRNA editing complex performs a multifunctional cycle and suppresses nonsense-mediated decay. EMBO J 22:3971-82 (2003) PMID:12881431
